Organism: Homo sapiens

Regulation collected from pathway and interaction resources:
ERBB3 (Receptor tyrosine-protein kinase erbB-3) acts on [this gene product] [BioGRID, CellPhoneDB, DIP, HINT, HPRD, IntAct, Lit-BM-17, PhosphoPoint, SPIKE, Wang; PMID 7592681, 17697999, 10913256, 10970856, 11389077, 11555649, 30523157, 33961781, 34759323, 37398436, 9168115, 8702572, 9565587, 16189514]
ERBB4 (Receptor tyrosine-protein kinase erbB-4) acts on [this gene product] [CellCall, HINT, HPRD, Lit-BM-17, PhosphoPoint, Wang, Wojtowicz2020; PMID 10970856, 22699492, 9168115, 10537356, 7721889, 8062828, 9565587]
EGFR (Epidermal growth factor receptor) acts on [this gene product] [BioGRID, HINT, Lit-BM-17, PhosphoPoint; PMID 7730382, 24658140, 25402006]
ERBB2 (Receptor tyrosine-protein kinase erbB-2) acts on [this gene product] [HPMR, PhosphoPoint, Wang; PMID 1350381]
LIMK1 (LIM domain kinase 1) acts on [this gene product] [HPRD, Lit-BM-17, PhosphoPoint; PMID 9685409]
PRKCD (Protein kinase C delta type) acts on [this gene product] [PhosphoSite, iPTMnet; PMID 23720309]
Signalling regulators without a cited paper, each activates [this gene product]: ADAM17, DLG4, ITCH, LRIG1, NRG2, PRKACA, TP63, WWP1 [Wang]; PRKCI [KEGG]
Signalling regulators without a cited paper, each inhibits [this gene product]: PTPN11, RNF41 [Wang]
AR (Androgen receptor) regulates transcription of [this gene product] [HTRIdb; PMID 20610535]
FOXP3 (Forkhead box protein P3) regulates transcription of [this gene product] [HTRIdb; PMID 20554955]
RBPJ (Recombining binding protein suppressor of hairless) induces transcription of [this gene product] [GEREDB, GOA; PMID 17336907]
hsa-miR-125a-3p targets the mRNA of [this gene product] [ncRDeathDB; PMID 25560389]
Small molecules without a cited paper, each acts on [this gene product]: 10184653, 208908, 2733526, 36314, 457193, 5743, 5978, 60750, 6253 [CancerDrugsDB]
Phosphorylation at Ser286 by PRKCD [PhosphoSite]

Intercellular roles and location: cell adhesion, cell surface, cell surface ligand, ecm, extracellular, intracellular, ligand, plasma membrane transmembrane, receptor, secreted, transmembrane, transmembrane predicted
SignaLink pathways: Receptor tyrosine kinase

Target: NRG1
Identifier: Q02297
Protein name: Pro-neuregulin-1, membrane-bound isoform